OptFlux repository model iMA871: Coenzyme A and pantothenate biosynthesis
Organism: an organism that the file does not name
9 reactions and 5 genes.

- NADPH_C21H30N7O17P3 + 2-Dehydropantoate_C6H10O4 => NADP(+)_C21H28N7O17P3 + (R)-Pantoate_C6H12O4 in the mitochondria. Ketopantoate reductase (2-dehydropantoate 2-reductase) (EC 1.1.1.169), encoded by g56955 or g178804.
- 5,10-Methylenetetrahydrofolate_C20H23N7O6 [cytoplasm] + H2O_H2O [cytoplasm] + (R)-2-Oxoisovalerate [mitochondria] => Tetrahydrofolate_C19H23N7O6 [cytoplasm] + 2-Dehydropantoate_C6H10O4 [cytoplasm]. Ketopentoate hydroxymethyl transferase (EC 2.1.2.11), no gene assigned.
- 2-Dehydropantoate_C6H10O4 + NADPH_C21H30N7O17P3 => (R)-Pantoate_C6H12O4 + NADP(+)_C21H28N7O17P3 in the cytoplasm. Ketopantoate reductase (2-dehydropantoate 2-reductase) (EC 1.1.1.169), encoded by (g56955 or g42642) or g178804.
- (R)-Pantoate_C6H12O4 + ATP_C10H16N5O13P3 + beta-Alanine_C3H7NO2 => AMP_C10H14N5O7P + (R)-Pantothenate_C9H17NO5 + Pyrophosphate_H4O7P2 in the cytoplasm. Pantoate-B-alanine ligase (EC 6.3.2.1), encoded by g49810.
- (R)-Pantothenate_C9H17NO5 + ATP_C10H16N5O13P3 => ADP_C10H15N5O10P2 + D-4'-Phosphopantothenate in the cytoplasm. Pantothenate kinase (EC 2.7.1.33), encoded by g37546.
- CTP_C9H16N3O14P3 + L-Cysteine_C3H7NO2S + D-4'-Phosphopantothenate => (R)-4'-Phosphopantothenoyl-L-cysteine + CMP_C9H14N3O8P + Pyrophosphate_H4O7P2 in the cytoplasm. Phosphopantothenate-cysteine ligase (EC 6.3.2.5), no gene assigned.
- (R)-4'-Phosphopantothenoyl-L-cysteine => Pantetheine 4'-phosphate_C11H23N2O7PS + CO2_CO2 in the cytoplasm. Phosphopantothenate-cysteine decarboxylase (EC 4.1.1.36), no gene assigned.
- Pantetheine 4'-phosphate_C11H23N2O7PS + ATP_C10H16N5O13P3 => Pyrophosphate_H4O7P2 + Dephospho-CoA_C21H35N7O13P2S in the cytoplasm. Phospho-pantethiene adenylyltransferase (Bifunctional with 2.7.1.24) (EC 2.7.7.3), no gene assigned.
- ATP_C10H16N5O13P3 + Dephospho-CoA_C21H35N7O13P2S => Coenzyme A_C21H36N7O16P3S + ADP_C10H15N5O10P2 in the cytoplasm. DephosphoCoA kinase (Bifunctional with 2.7.7.3) (EC 2.7.1.24), no gene assigned.

Genes: g56955, g42642, g178804, g49810, g37546